MNXR199669: reaction in the MetaNetX namespace

Reaction: FADH2 + 3 H(+) + O2 + chloride + (+)-premalbrancheamide = FAD + (+)-isomalbrancheamide B + 2 H2O
Mass and charge balanced.
Compounds:
- FADH2 (MNXM1105762; chebi:58307), C27H33N9O15P2, charge -2, SMILES CC1=CC2=C(C=C1C)N(C[C@H](O)[C@H](O)[C@H](O)COP(=O)([O-])OP(=O)([O-])OC[C@H]1O[C@@H](N3C=NC4=C3N=CN=C4N)[C@H](O)[C@@H]1O)C1=C(N2)C(=O)NC(=O)N1
- H(+) (MNXM1; mnx:PROTON), H, charge 1, SMILES [H+]
- O2 (MNXM735438; chebi:15379), O2, charge 0, SMILES O=O
- chloride (MNXM735978; chebi:17996), Cl, charge -1, SMILES [Cl-]
- (+)-premalbrancheamide (MNXM748060; chebi:145658), C21H26N3O, charge 1, SMILES CC1(C)C2=C(C[C@@]34C[NH+]5CCC[C@]5(C[C@@H]13)C(=O)N4)C1=CC=CC=C1N2
- FAD (MNXM1364149; chebi:57692), C27H33N9O15P2, charge 0, SMILES CC1=CC2=C(C=C1C)N(C[C@H](O)[C@H](O)[C@H](O)COP(=O)(O)OP(=O)(O)OC[C@H]1O[C@@H](N3C=NC4=C3N=CN=C4N)[C@H](O)[C@@H]1O)C1=NC(=O)NC(=O)C1=N2
- (+)-isomalbrancheamide B (MNXM748067; chebi:145678), C21H25ClN3O, charge 1, SMILES CC1(C)C2=C(C[C@@]34C[NH+]5CCC[C@]5(C[C@@H]13)C(=O)N4)C1=CC(Cl)=CC=C1N2
- H2O (WATER; mnx:WATER), H2O, charge 0, SMILES [H]O[H]
EC numbers: 1.14.19

The same reaction in each source database:
- MetaCyc RXN-22946: chloride + (+)-premalbrancheamide + FADH2 + dioxygen => (+)-isomalbrancheamide B + FAD + 2 H2O
